Equation: (2E,6E)-farnesyl diphosphate = longifolene + diphosphate
Left side:
- (2E,6E)-farnesyl diphosphate [2-trans,6-trans-farnesyl diphosphate(3−)]: CHEBI:175763; formula C15H25O7P2, charge -3; SMILES CC(C)=CCC/C(C)=C/CC/C(C)=C/COP(=O)([O-])OP(=O)([O-])[O-]
Right side:
- longifolene: CHEBI:6530; formula C15H24, charge 0; SMILES C=C1C2CCC3C2C(C)(C)CCCC13C
- diphosphate [diphosphate(3−)]: CHEBI:33019; formula HO7P2, charge -3; SMILES O=P([O-])([O-])OP(=O)([O-])O
Reaction SMILES (left to right): CC(C)=CCC/C(C)=C/CC/C(C)=C/COP(=O)([O-])OP(=O)([O-])[O-]>>C=C1C2CCC3C2C(C)(C)CCCC13C.O=P([O-])([O-])OP(=O)([O-])O
Status: approved, chemically balanced.

Enzymes curated in Swiss-Prot (3 proteins, 3 organisms):
- Abies grandis (Grand fir) (Pinus grandis): ag5 (O64405; experimental; PMID:9442047)
- Picea abies (Norway spruce) (Picea excelsa): TPS-Lon (Q675L0; experimental; PMID:15310829)
- Picea engelmannii x Picea glauca (Hybrid white spruce): TPS-Lonf (F2XFA0; experimental; PMID:21385377)

Literature: PMID:15310829, PMID:9442047

Enzyme classification: EC 4.2.3.56, gamma-humulene synthase; EC 4.2.3.58, longifolene synthase
Cross-references: MetaCyc RXN-8540; KEGG R08542
Rhea entry RHEA:25464.
